TRNA-queuosine biosynthesis in Dechloromonas aromatica (strain RCB)

Class: tRNA modification

Member: S-adenosylmethionine:tRNA ribosyltransferase-isomerase, gene queA (Daro_3277), UniProt Q47AX4, EC 2.4.99.17
  7-aminomethyl-7-carbaguanosine(34) in tRNA + S-adenosyl-L-methionine = epoxyqueuosine(34) in tRNA + adenine + L-methionine + 2 H(+) [RHEA:32155]
  Location: Cytoplasm
  Evidence for the pathway: by sequence model
Member: NADPH-dependent 7-cyano-7-deazaguanine reductase, gene queF (Daro_2346), UniProt Q47DJ9, EC 1.7.1.13
  7-aminomethyl-7-carbaguanine + 2 NADP(+) = 7-cyano-7-carbaguanine + 2 NADPH + 3 H(+) [RHEA:13409]
  Location: Cytoplasm
  Evidence for the pathway: by sequence model
Member: Queuine tRNA-ribosyltransferase, gene tgt (Daro_3278), UniProt Q47AX3, EC 2.4.2.29
  7-aminomethyl-7-carbaguanine + guanosine(34) in tRNA = 7-aminomethyl-7-carbaguanosine(34) in tRNA + guanine [RHEA:24104]
  Cofactors: Zn(2+)
  Evidence for the pathway: by sequence model
